Repair Pathway Choices and Consequences at the Double-Strand Break
Repair Pathway Choices and Consequences at the Double-Strand Break. Raphael Ceccaldi, et al. Trends Cell Biol. ;26(1):52-64. PMC4862604, F2

The cell cycle controls the competition between C-NHEJ and resection-dependent repair pathways. Extensive end resection is stimulated in the S/G2 phase of the cell cycle in a manner that depends on CDK activity, which mediates phosphorylation of multiple substrates, such as components of the MRN complex and CtIP. In the G1 phase of the cell cycle, 53BP1 and Rif1 proteins localize to DSBs, inhibit BRCA1 recruitment, block DNA end resection thus promoting C-NHEJ. In the S and G2 phases of the cell cycle, the ATM kinase, which phosphorylates members of the MRN complex, BRCA1, CtIP, or BLM favors the three resection-dependent DSB repair pathways (HR, alt-EJ, or SSA). However, recent evidence also suggests that alt-EJ could occur in G1 []. Abbreviations: ATM, Ataxia Telangiectasia Mutated; CDK, cyclin-dependent kinase; DSBs, double-strand breaks; MRN, MRE11, RAD50, and NBS1; C-NHEJ, classical nonhomologous end joining; HR, homologous recombination; alt-EJ, alternative end joining; SSA, single-strand annealing.

Candidate Homo sapiens genes, from OCR of the figure and alias matching: RIF1, ATM, BRCA1
